Organism: Bos taurus
Type: enzyme
General function: Transcription

Associated metabolites
Calcium

Protein: MUPCDH protein (gene MUPCDH, UniProt A7E2Z4, BMDBP02721)